Organism: Homo sapiens
Source: Membranome, side

Members (16):
1. ADAM30, ANKRD46, ENTREP1, LDLRAD4, MAMDC4, PARM1, RNF215, SMIM22, SNX13, SORL1, STOML1, TLR3, TLR7, TLR8, TLR9, TMEM59

Category: endosome lumenal side